Pathway figure: Protective mechanisms of Mel
Paper: Melatonin protects chicken follicular granulosa cells against oxidative damage-induced apoptosis via inhibiting FOXO1 signaling pathway. Xuelu Liu, et al. Poult Sci. 2025 Sep;104(9). PMC12266520, F11

Caption: Protective mechanisms of Mel. H2O2 could induced the excessive accumulation of ROS, which leads to the occurrence of oxidative stress. However, Mel protects against oxidative damage-induced apoptosis by reducing ROS production and inhibiting FOXO1 signaling pathway
